# Outer capsid protein VP4 (UniProt P11200, HMDBP14399); also called Hemagglutinin

Organism: Human rotavirus G4 strain St. Thomas 3
Specific function: Spike-forming protein that mediates virion attachment to the host epithelial cell receptors and plays a major role in cell penetration, determination of host range restriction and virulence. Rotavirus attachment and entry into the host cell probably involves multiple sequential contacts between the outer capsid proteins VP4 and VP7, and the cell receptors. It is subsequently lost, together with VP7, following virus entry into the host cell. Following entry into the host cell, low intracellular or intravesicular Ca(2+) concentration probably causes the calcium-stabilized VP7 trimers to dissociate from the virion. This step is probably necessary for the membrane-disrupting entry step and the release of VP4, which is locked onto the virion by VP7. During the virus exit from the host cell, VP4 seems to be required to target the newly formed virions to the host cell lipid rafts.Forms the spike 'foot' and 'body' and acts as a membrane permeabilization protein that mediates release of viral particles from endosomal compartments into the cytoplasm. During entry, the part of VP5* that protrudes from the virus folds back on itself and reorganizes from a local dimer to a trimer. This reorganization may be linked to membrane penetration by exposing VP5* hydrophobic region. In integrin-dependent strains, VP5* targets the integrin heterodimer ITGA2/ITGB1 for cell attachment.Forms the head of the spikes and mediates the recognition of specific host cell surface glycans. It is the viral hemagglutinin and an important target of neutralizing antibodies. In sialic acid-dependent strains, VP8* binds to host cell sialic acid, most probably a ganglioside, providing the initial contact. In some other strains, VP8* mediates the attachment to histo-blood group antigens (HBGAs) for viral entry.
Domains: Rota_VP4_MID (PF17477), VP4_helical (PF17478)

## Gene Ontology
Biological process: virion attachment to host cell; permeabilization of host organelle membrane involved in viral entry into host cell; viral entry via permeabilization of inner membrane
Cellular component: membrane; host cell plasma membrane; viral outer capsid; host cell endoplasmic reticulum-Golgi intermediate compartment; host cell rough endoplasmic reticulum; host cytoskeleton

## References
PMID 18786998, PMID 16575520, PMID 2839714, PMID 3018754, PMID 7530390